Organism: Homo sapiens
EC: 2.1.1.211
Specific function: Probable adenosyl-L-methionine (AdoMet)-dependent tRNA (uracil-O(2)-)-methyltransferase (By similarity).
Domains: AdoMet_MTase (PF07757)

## Reactions
S-Adenosylmethionine + uridine(44) in tRNA(Ser) = S-Adenosylhomocysteine + 2'-O-methyluridine(44) in tRNA(Ser) (experimental data)

## Associated metabolites
S-Adenosylmethionine; S-Adenosylhomocysteine; 2'-O-Methyluridine

## Gene Ontology
Biological process: tRNA processing
Cellular component: cytoplasm
Molecular function: methyltransferase activity; nucleic acid binding; zinc ion binding; metal ion binding

Protein: Probable tRNA (uracil-O(2)-)-methyltransferase (gene TRMT44, UniProt Q8IYL2, HMDBP11983, locus 4p16.1); also called Methyltransferase-like protein 19